Protoheme biosynthesis in Dechloromonas aromatica (strain RCB)

Class: Porphyrin-containing compound metabolism

Sub-pathway: protoheme from protoporphyrin-IX
Step 1 of 1: Ferrochelatase, gene hemH (Daro_0929), UniProt Q47HJ6, EC 4.98.1.1
  heme b + 2 H(+) = protoporphyrin IX + Fe(2+) [RHEA:22584]
  Location: Cytoplasm
  Function: Catalyzes the ferrous insertion into protoporphyrin IX.
  Evidence for the pathway: by sequence model
